# Salmonella SopE to RAC signaling pathway
KEGG network element N01128, Homo sapiens
Type: Pathogen

[Definition]
SopE -> RAC1 -> (WASF+ABI1+HSPC300+CYFIP+NCKAP1) -> ARP2/3 -> (ACTB,ACTG1)

[Steps]
1) SopE (sopE) activates RAC1.
2) RAC1 activates (WASF+ABI1+HSPC300+CYFIP+NCKAP1) ((WASF2, WASF3, WASF1)+ABI1+BRK1+(CYFIP1, CYFIP2)+NCKAP1).
3) (WASF+ABI1+HSPC300+CYFIP+NCKAP1) activates ARP2/3 (ACTR2+ACTR3+ARPC1A+ARPC1B+ARPC2+ARPC3+ARPC4+ARPC5+ARPC5L).
4) ARP2/3 activates (ACTB,ACTG1).

[Perturbants]
K13741 (SopE)  sopE; guanine nucleotide exchange factor SopE

[Genes]
RAC1; Rac family small GTPase 1 (GeneID 5879)
WASF2; WASP family member 2 (GeneID 10163)
WASF3; WASP family member 3 (GeneID 10810)
WASF1; WASP family member 1 (GeneID 8936)
ABI1; abl interactor 1 (GeneID 10006)
BRK1; BRICK1 subunit of SCAR/WAVE actin nucleating complex (GeneID 55845)
CYFIP1; cytoplasmic FMR1 interacting protein 1 (GeneID 23191)
CYFIP2; cytoplasmic FMR1 interacting protein 2 (GeneID 26999)
NCKAP1; NCK associated protein 1 (GeneID 10787)
ACTR2; actin related protein 2 (GeneID 10097)
ACTR3; actin related protein 3 (GeneID 10096)
ARPC1A; actin related protein 2/3 complex subunit 1A (GeneID 10552)
ARPC1B; actin related protein 2/3 complex subunit 1B (GeneID 10095)
ARPC2; actin related protein 2/3 complex subunit 2 (GeneID 10109)
ARPC3; actin related protein 2/3 complex subunit 3 (GeneID 10094)
ARPC4; actin related protein 2/3 complex subunit 4 (GeneID 10093)
ARPC5; actin related protein 2/3 complex subunit 5 (GeneID 10092)
ARPC5L; actin related protein 2/3 complex subunit 5 like (GeneID 81873)
ACTB; actin beta (GeneID 60)
ACTG1; actin gamma 1 (GeneID 71)

[Network maps]
Salmonella (nt06181)

[Pathways]
Salmonella infection (hsa05132)

[Diseases]
Salmonellosis (H00113)

[References]
Humphreys D et al. Salmonella virulence effector SopE and Host GEF ARNO cooperate to recruit and activate WAVE to trigger bacterial invasion. Cell Host Microbe 11:129-39 (2012) doi:10.1016/j.chom.2012.01.006
Friebel A et al. SopE and SopE2 from Salmonella typhimurium activate different sets of RhoGTPases of the host cell. J Biol Chem 276:34035-40 (2001) doi:10.1074/jbc.M100609200
Van Acker T et al. The Small GTPase Arf6: An Overview of Its Mechanisms of Action and of Its Role in Host(-)Pathogen Interactions and Innate Immunity. Int J Mol Sci 20:E2209 (2019) doi:10.3390/ijms20092209
